Organism: Homo sapiens
Source: PhosphoSitePlus regulatory sites

Modified sites with a known effect (6):
- Y67 phosphorylation: NASLESLySACSMQS | function: molecular association, regulation | protein binding: INSR (disrupted) | PMID 10871840
- S104 phosphorylation: RSIQPQVsPRQRVQR | function: protein stabilization | PMID 21659604
- S150 phosphorylation: PELCGPGsPPVLTPG | function: protein stabilization; activity, inhibited | PMID 15952796; 21659604
- T155 phosphorylation: PGSPPVLtPGSLPPS | function: protein stabilization | PMID 21659604
- S428 phosphorylation: STPVRSVsENSLVAM | domain BPS | function: protein stabilization | PMID 21659604
- S476 phosphorylation: MNILGSQsPLHPSTL | function: protein stabilization; activity, inhibited | PMID 15952796; 21659604

Protein: GRB10 (growth factor receptor bound protein 10)
Protein type: Adaptor/scaffold
UniProt: Q13322
